Curated chemical-gene interactions, Comparative Toxicogenomics Database
Organism: Danio rerio

The compound results in decreased expression of mRNA:
- myh7, nkx2-5, nppa (PMID 39828185)

The compound results in increased expression of mRNA:
- myh6, notch1b (PMID 39828185)

The compound results in decreased activity of protein:
- cat (PMID 39828185)

The compound affects the expression of mRNA:
- myl7 (PMID 39828185)

Effects on cell and tissue processes:
- the compound results in increased apoptotic process, in Embryo, Nonmammalian, Heart (PMID 39828185)
- the compound results in decreased catalase activity, in Embryo, Nonmammalian (PMID 39828185)
- the compound affects embryo development, in Embryo, Nonmammalian (PMID 39828185)
- [the compound affects embryo development] which affects heart development, in Embryo, Nonmammalian, Heart (PMID 39828185)
- [the compound affects embryo development] which results in decreased heart contraction, in Embryo, Nonmammalian, Heart (PMID 39828185)
- the compound results in decreased hatching, in Embryo, Nonmammalian (PMID 39828185)
- the compound affects heart contraction, in Embryo, Nonmammalian, Heart (PMID 39828185)
- [the compound affects heart development] which results in decreased heart contraction, in Embryo, Nonmammalian, Heart (PMID 39828185)
- the compound affects heart development, in Embryo, Nonmammalian, Heart (PMID 39828185)
- the compound results in decreased hemoglobin biosynthetic process, in Embryo, Nonmammalian, Blood (PMID 39828185)
- the compound results in increased lipid oxidation, in Embryo, Nonmammalian (PMID 39828185)
- [the compound results in increased lipid oxidation] which results in increased abundance of Malondialdehyde, in Embryo, Nonmammalian (PMID 39828185)
- the compound results in increased reactive oxygen species metabolic process, in Embryo, Nonmammalian, Heart (PMID 39828185)
- [the compound results in increased reactive oxygen species metabolic process] which results in increased abundance of Reactive Oxygen Species, in Embryo, Nonmammalian, Heart (PMID 39828185)
- the compound affects somite development, in Embryo, Nonmammalian, Somites (PMID 39828185)
- the compound results in decreased superoxide dismutase activity, in Embryo, Nonmammalian (PMID 39828185)
- the compound affects vasculature development, in Embryo, Nonmammalian, Blood Vessels (PMID 39828185)

Compound: Fluconazole (MeSH D015725)
